MNXR183751: DNA oxidative demethylase

Reaction: formaldehyde (MNXM1364673) + CO2 (MNXM13) + succinate (MNXM25) + dATP (MNXM286) = 2-oxoglutarate (MNXM1368744) + O2 (MNXM735438) + 1-methyl-dATP (MNXM818481)
Mass and charge balanced.
Compounds:
- formaldehyde (MNXM1364673; chebi:16842), CH2O, charge 0, SMILES [H]C([H])=O
- CO2 (MNXM13; chebi:16526), CO2, charge 0, SMILES O=C=O
- succinate (MNXM25; chebi:30031), C4H4O4, charge -2, SMILES O=C([O-])CCC(=O)[O-]
- dATP (MNXM286; chebi:61404), C10H12N5O12P3, charge -4, SMILES NC1=NC=NC2=C1N=CN2[C@H]1C[C@H](O)[C@@H](COP(=O)([O-])OP(=O)([O-])OP(=O)([O-])[O-])O1
- 2-oxoglutarate (MNXM1368744; chebi:16810), C5H4O5, charge -2, SMILES O=C([O-])CCC(=O)C(=O)[O-]
- O2 (MNXM735438; chebi:15379), O2, charge 0, SMILES O=O
- 1-methyl-dATP (MNXM818481; metacycM:CPD-20036), C11H14N5O12P3, charge -4, SMILES CN1C=NC2=C(N=CN2[C@H]2C[C@H](O)[C@@H](COP(=O)([O-])OP(=O)([O-])OP(=O)([O-])[O-])O2)C1=N
EC numbers: 1.14.11.33 (DNA oxidative demethylase)

The same reaction in each source database:
- MetaCyc RXN0-7280: 1-methyl-dATP + 2-oxoglutarate + dioxygen => dATP + formaldehyde + succinate + CO2
- ModelSEED rxn40936: O2 + 2-Oxoglutarate + 1-methyl-dATP = CO2 + Succinate + Formaldehyde + dATP
